Reactions with no subsystem in Escherichia coli (part 2 of 2)
Subsystem of Smallbone2013 - E.coli metabolic model with linlog rate law (BioModels BIOMD0000000469), a genome-scale metabolic model of Escherichia coli. It holds 376 reactions.

reaction | equation | compartment | EC | gene rule | PMID
r_0270: acyl-CoA dehydrogenase (hexanoyl-CoA) | FADH2 + trans-Hex-2-enoyl-CoA ⇌ FAD + Hexanoyl-CoA (n-C6:0CoA) | cell | 1.3.99.3 | - | -
r_0234: acetyl-CoA C-acyltransferase (hexanoyl-CoA) (r) | Acetyl-CoA + Hexanoyl-CoA (n-C6:0CoA) ⇌ 3-Oxooctanoyl-CoA + CoA | cell | 2.3.1.16 | - | -
r_0133: 3-hydroxyacyl-CoA dehydrogenase (3-oxooctanoyl-CoA) | 3-Oxooctanoyl-CoA + NADH ⇌ (S)-3-Hydroxyoctanoyl-CoA + NAD+ | cell | 1.1.1.35 | - | -
r_0126: 3-hydroxyacyl-CoA dehydratase (3-hydroxyoctanoyl-CoA) | (S)-3-Hydroxyoctanoyl-CoA ⇌ trans-Oct-2-enoyl-CoA | cell | 4.2.1.17 | - | -
r_0272: acyl-CoA dehydrogenase (octanoyl-CoA) | FADH2 + trans-Oct-2-enoyl-CoA ⇌ FAD + Octanoyl-CoA (n-C8:0CoA) | cell | 1.3.99.3 | - | -
r_0235: acetyl-CoA C-acyltransferase (octanoyl-CoA) (r) | Acetyl-CoA + Octanoyl-CoA (n-C8:0CoA) ⇌ 3-Oxodecanoyl-CoA + CoA | cell | 2.3.1.16 | - | -
r_0128: 3-hydroxyacyl-CoA dehydrogenase (3-oxodecanoyl-CoA) | 3-Oxodecanoyl-CoA + NADH ⇌ (S)-3-Hydroxydecanoyl-CoA + NAD+ | cell | 1.1.1.35 | - | -
r_0121: 3-hydroxyacyl-CoA dehydratase (3-hydroxydecanoyl-CoA) | (S)-3-Hydroxydecanoyl-CoA ⇌ trans-Dec-2-enoyl-CoA | cell | 4.2.1.17 | - | -
r_0267: acyl-CoA dehydrogenase (decanoyl-CoA) | trans-Dec-2-enoyl-CoA + FADH2 ⇌ Decanoyl-CoA (n-C10:0CoA) + FAD | cell | 1.3.99.3 | - | -
r_0232: acetyl-CoA C-acyltransferase (decanoyl-CoA) (r) | Acetyl-CoA + Decanoyl-CoA (n-C10:0CoA) ⇌ 3-Oxododecanoyl-CoA + CoA | cell | 2.3.1.16 | - | -
r_0129: 3-hydroxyacyl-CoA dehydrogenase (3-oxododecanoyl-CoA) | 3-Oxododecanoyl-CoA + NADH ⇌ (S)-3-Hydroxydodecanoyl-CoA + NAD+ | cell | 1.1.1.35 | - | -
r_0122: 3-hydroxyacyl-CoA dehydratase (3-hydroxydodecanoyl-CoA) | (S)-3-Hydroxydodecanoyl-CoA ⇌ trans-Dodec-2-enoyl-CoA | cell | 4.2.1.17 | - | -
r_0268: acyl-CoA dehydrogenase (dodecanoyl-CoA) | trans-Dodec-2-enoyl-CoA + FADH2 ⇌ Dodecanoyl-CoA (n-C12:0CoA) + FAD | cell | 1.3.99.3 | - | -
r_0233: acetyl-CoA C-acyltransferase (dodecanoyl-CoA) (r) | Acetyl-CoA + Dodecanoyl-CoA (n-C12:0CoA) ⇌ 3-Oxotetradecanoyl-CoA + CoA | cell | 2.3.1.16 | - | -
r_0134: 3-hydroxyacyl-CoA dehydrogenase (3-oxotetradecanoyl-CoA) | 3-Oxotetradecanoyl-CoA + NADH ⇌ (S)-3-Hydroxytetradecanoyl-CoA + NAD+ | cell | 1.1.1.35 | - | -
r_0127: 3-hydroxyacyl-CoA dehydratase (3-hydroxytetradecanoyl-CoA) | (S)-3-Hydroxytetradecanoyl-CoA ⇌ trans-Tetradec-2-enoyl-CoA | cell | 4.2.1.17 | - | -
r_0273: acyl-CoA dehydrogenase (tetradecanoyl-CoA) | FADH2 + trans-Tetradec-2-enoyl-CoA ⇌ FAD + Tetradecanoyl-CoA (n-C14:0CoA) | cell | 1.3.99.3 | - | -
r_0236: acetyl-CoA C-acyltransferase (tetradecanoyl-CoA) (r) | Acetyl-CoA + Tetradecanoyl-CoA (n-C14:0CoA) ⇌ 3-Oxohexadecanoyl-CoA + CoA | cell | 2.3.1.16 | - | -
r_0130: 3-hydroxyacyl-CoA dehydrogenase (3-oxohexadecanoyl-CoA) | 3-Oxohexadecanoyl-CoA + NADH ⇌ (S)-3-Hydroxyhexadecanoyl-CoA + NAD+ | cell | 1.1.1.35 | - | -
r_0123: 3-hydroxyacyl-CoA dehydratase (3-hydroxyhexadecanoyl-CoA) | (S)-3-Hydroxyhexadecanoyl-CoA ⇌ trans-Hexadec-2-enoyl-CoA | cell | 4.2.1.17 | - | -
r_0096: 3-cis-2-trans-enoyl-CoA isomerase | trans-Hexadec-2-enoyl-CoA ⇌ Hexadecenoyl-CoA (n-C16:1CoA) | cell | 5.3.3.8 | - | -
r_0581: fatty-acid-CoA thioesterase (hexadecenoate) | Hexadecenoyl-CoA (n-C16:1CoA) ⇌ CoA + Hexadecenoate (n-C16:1) | cell | - | - | -
r_0269: acyl-CoA dehydrogenase (hexadecanoyl-CoA) | FADH2 + trans-Hexadec-2-enoyl-CoA ⇌ FAD + Palmitoyl-CoA (n-C16:0CoA) | cell | 1.3.99.3 | - | -
r_0580: fatty-acid-CoA thioesterase (hexadecanoate) | Palmitoyl-CoA (n-C16:0CoA) ⇌ CoA + Hexadecanoate (n-C16:0) | cell | - | - | -
r_0579: fatty-acid-CoA thioesterase (dodecanoate) | Dodecanoyl-CoA (n-C12:0CoA) ⇌ CoA + Dodecanoate (n-C12:0) | cell | - | - | -
r_0237: acetyl-CoA carboxylase | Acetyl-CoA + ATP + Bicarbonate ⇌ ADP + Malonyl-CoA + Phosphate | cell | 6.4.1.2 | - | -
r_0934: Malonyl-CoA methyltransferase | S-Adenosyl-L-methionine + Malonyl-CoA ⇌ S-Adenosyl-L-homocysteine + malonyl-CoA methyl ester | cell | - | - | -
r_1422: uroporphyrinogen methyltransferase | 2 S-Adenosyl-L-methionine + Uroporphyrinogen III ⇌ 2 S-Adenosyl-L-homocysteine + dihydrosirohydrochlorin | cell | 2.1.1.107 | - | -
r_1306: sirohydrochlorin dehydrogenase (NAD) | dihydrosirohydrochlorin + NAD+ ⇌ NADH + sirohydrochlorin | cell | - | - | -
r_1307: sirohydrochlorin ferrochelatase | Fe2+ + sirohydrochlorin ⇌ Siroheme | cell | - | - | -
r_0428: citrate synthase | Acetyl-CoA + Oxaloacetate ⇌ Citrate + CoA | cell | - | - | -
r_0246: aconitase (half-reaction A, Citrate hydro-lyase) | Citrate ⇌ cis-Aconitate | cell | 4.2.1.3 | - | -
r_0247: aconitase (half-reaction B, Isocitrate hydro-lyase) | cis-Aconitate ⇌ Isocitrate | cell | 4.2.1.3 | - | -
r_0658: glucosamine-1-phosphate N-acetyltransferase | Acetyl-CoA + D-Glucosamine 1-phosphate ⇌ N-Acetyl-D-glucosamine 1-phosphate + CoA | cell | 2.3.1.157 | - | -
r_1392: UDP-N-acetylglucosamine diphosphorylase | N-Acetyl-D-glucosamine 1-phosphate + UTP ⇌ Diphosphate + UDP-N-acetyl-D-glucosamine | cell | 2.7.7.23 | - | -
r_1389: UDP-N-acetylglucosamine 1-carboxyvinyltransferase | Phosphoenolpyruvate + UDP-N-acetyl-D-glucosamine ⇌ Phosphate + UDP-N-acetyl-3-O-(1-carboxyvinyl)-D-glucosamine | cell | 2.5.1.7 | - | -
r_1388: UDP-N-acetylenolpyruvoylglucosamine reductase | NADPH + UDP-N-acetyl-3-O-(1-carboxyvinyl)-D-glucosamine ⇌ NADP+ + UDP-N-acetylmuramate | cell | 1.1.1.158 | - | -
r_1397: UDP-N-acetylmuramoyl-L-alanine synthetase | L-Alanine + ATP + UDP-N-acetylmuramate ⇌ ADP + Phosphate + UDP-N-acetylmuramoyl-L-alanine | cell | 6.3.2.8 | - | -
r_1399: UDP-N-acetylmuramoyl-L-alanyl-D-glutamate synthetase | ATP + D-Glutamate + UDP-N-acetylmuramoyl-L-alanine ⇌ ADP + Phosphate + UDP-N-acetylmuramoyl-L-alanyl-D-glutamate | cell | 6.3.2.9 | - | -
r_1400: UDP-N-acetylmuramoyl-L-alanyl-D-glutamyl-meso-2,6-diaminopimelate synthetase | meso-2,6-Diaminoheptanedioate + ATP + UDP-N-acetylmuramoyl-L-alanyl-D-glutamate ⇌ ADP + Phosphate + UDP-N-acetylmuramoyl-L-alanyl-D-gamma-glutamyl-meso-2,6-diaminopimelate | cell | 6.3.2.13 | - | -
r_0724: glycine C-acetyltransferase | L-2-Amino-3-oxobutanoate + CoA ⇌ Acetyl-CoA + Glycine | cell | 2.3.1.29 | - | -
r_0999: N-acetylglutamate synthase | Acetyl-CoA + L-Glutamate ⇌ N-Acetyl-L-glutamate + CoA | cell | 2.3.1.1 | - | -
r_0243: acetylglutamate kinase | N-Acetyl-L-glutamate + ATP ⇌ N-Acetyl-L-glutamyl 5-phosphate + ADP | cell | 2.7.2.8 | - | -
r_0996: N-acetyl-g-glutamyl-phosphate reductase | N-Acetyl-L-glutamyl 5-phosphate + NADPH ⇌ N-Acetyl-L-glutamate 5-semialdehyde + NADP+ + Phosphate | cell | 1.2.1.38 | - | -
r_1251: pyruvate dehydrogenase | CoA + NAD+ + Pyruvate ⇌ Acetyl-CoA + CO2 + NADH | cell | - | - | -
r_1252: pyruvate formate lyase | CoA + Pyruvate ⇌ Acetyl-CoA + Formate | cell | - | - | -
r_1301: serine O-acetyltransferase | Acetyl-CoA + L-Serine ⇌ O-Acetyl-L-serine + CoA | cell | 2.3.1.30 | - | -
r_0452: cysteine synthase | O-Acetyl-L-serine + Hydrogen sulfide ⇌ Acetate + L-Cysteine | cell | - | - | -
r_0244: acetylornithine deacetylase | N2-Acetyl-L-ornithine ⇌ Acetate + Ornithine | cell | 3.5.1.16 | - | -
r_1065: ornithine carbamoyltransferase | Carbamoyl phosphate + Ornithine ⇌ L-Citrulline + Phosphate | cell | 2.1.3.3 | - | -
r_0361: argininosuccinate synthase | L-Aspartate + ATP + L-Citrulline ⇌ AMP + N(omega)-(L-Arginino)succinate + Diphosphate | cell | 6.3.4.5 | - | -
r_0360: argininosuccinate lyase | N(omega)-(L-Arginino)succinate ⇌ L-Arginine + Fumarate | cell | 4.3.2.1 | - | -
r_0302: adenylosuccinate lyase | (S)-2-[5-Amino-1-(5-phospho-D-ribosyl)imidazole-4-carboxamido]succinate ⇌ 5-Amino-1-(5-Phospho-D-ribosyl)imidazole-4-carboxamide + Fumarate | cell | 4.3.2.2 | - | -
r_0784: Imidazole-glycerol-3-phosphate synthase | L-Glutamine + 5-[(5-phospho-1-deoxyribulos-1-ylamino)methylideneamino]-1-(5-phosphoribosyl)imidazole-4-carboxamide ⇌ 5-Amino-1-(5-Phospho-D-ribosyl)imidazole-4-carboxamide + D-erythro-1-(Imidazol-4-yl)glycerol 3-phosphate + L-Glutamate | cell | - | - | -
r_0785: imidazoleglycerol-phosphate dehydratase | D-erythro-1-(Imidazol-4-yl)glycerol 3-phosphate ⇌ 3-(Imidazol-4-yl)-2-oxopropyl phosphate | cell | 4.2.1.19 | - | -
r_0440: CTP synthase (glutamine) | ATP + L-Glutamine + UTP ⇌ ADP + CTP + L-Glutamate + Phosphate | cell | 6.3.4.2 | - | -
r_1039: nucleoside-diphosphate kinase (ATP:CDP) | ATP + CDP ⇌ ADP + CTP | cell | 2.7.4.6 | - | -
r_1277: ribonucleoside-triphosphate reductase (CTP) (flavodoxin) | CTP + 2 Flavodoxin reduced ⇌ dCTP + 2 flavodoxin semi oxidized | cell | - | - | -
r_1276: ribonucleoside-triphosphate reductase (ATP) (flavodoxin) | ATP + 2 Flavodoxin reduced ⇌ dATP + 2 flavodoxin semi oxidized | cell | - | - | -
r_1278: ribonucleoside-triphosphate reductase (GTP) (flavodoxin) | 2 Flavodoxin reduced + GTP ⇌ dGTP + 2 flavodoxin semi oxidized | cell | - | - | -
r_1279: ribonucleoside-triphosphate reductase (UTP) (flavodoxin) | 2 Flavodoxin reduced + UTP ⇌ dUTP + 2 flavodoxin semi oxidized | cell | - | - | -
r_0533: dUTP diphosphatase | dUTP ⇌ dUMP + Diphosphate | cell | 3.6.1.23 | - | -
r_1353: thymidylate synthase | dUMP + 5,10-Methylenetetrahydrofolate ⇌ 7,8-Dihydrofolate + dTMP | cell | 2.1.1.45 | - | -
r_0532: dTMP kinase | ATP + dTMP ⇌ ADP + dTDP | cell | 2.7.4.9 | - | -
r_1043: nucleoside-diphosphate kinase (ATP:dTDP) | ATP + dTDP ⇌ ADP + dTTP | cell | 2.7.4.6 | - | -
r_0673: glutamate 5-kinase | ATP + L-Glutamate ⇌ ADP + L-Glutamate 5-phosphate | cell | 2.7.2.11 | - | -
r_0679: glutamate-5-semialdehyde dehydrogenase | L-Glutamate 5-phosphate + NADPH ⇌ L-Glutamate 5-semialdehyde + NADP+ + Phosphate | cell | 1.2.1.41 | - | -
r_0835: L-glutamate 5-semialdehyde dehydratase (spontaneous) | L-Glutamate 5-semialdehyde ⇌ 1-Pyrroline-5-carboxylate | cell | - | - | -
r_1250: pyrroline-5-carboxylate reductase | 1-Pyrroline-5-carboxylate + NADPH ⇌ NADP+ + L-Proline | cell | 1.5.1.2 | - | -
r_0676: glutamate racemase | L-Glutamate ⇌ D-Glutamate | cell | 5.1.1.3 | - | -
r_0682: glutamine phosphoribosyldiphosphate amidotransferase | L-Glutamine + 5-Phospho-alpha-D-ribose 1-diphosphate ⇌ L-Glutamate + Diphosphate + 5-Phospho-beta-D-ribosylamine | cell | 2.4.2.14 | - | -
r_1214: phosphoribosylglycinamide synthase | ATP + Glycine + 5-Phospho-beta-D-ribosylamine ⇌ ADP + N1-(5-Phospho-D-ribosyl)glycinamide + Phosphate | cell | 6.3.4.13 | - | -
r_0648: GAR transformylase-T | ATP + Formate + N1-(5-Phospho-D-ribosyl)glycinamide ⇌ ADP + N2-Formyl-N1-(5-phospho-D-ribosyl)glycinamide + Phosphate | cell | - | - | -
r_1212: phosphoribosylformylglycinamidine synthase | ATP + N2-Formyl-N1-(5-phospho-D-ribosyl)glycinamide + L-Glutamine ⇌ ADP + 2-(Formamido)-N1-(5-phospho-D-ribosyl)acetamidine + L-Glutamate + Phosphate | cell | 6.3.5.3 | - | -
r_1208: phosphoribosylaminoimidazole synthase | ATP + 2-(Formamido)-N1-(5-phospho-D-ribosyl)acetamidine ⇌ ADP + 5-amino-1-(5-phospho-D-ribosyl)imidazole + Phosphate | cell | 6.3.3.1 | - | -
r_0179: 4-amino-2-methyl-5-phosphomethylpyrimidine synthetase | 5-amino-1-(5-phospho-D-ribosyl)imidazole + NAD+ ⇌ 4-Amino-2-methyl-5-phosphomethylpyrimidine + 2 Formate + NADH | cell | - | - | -
r_1198: phosphomethylpyrimidine kinase | 4-Amino-2-methyl-5-phosphomethylpyrimidine + ATP ⇌ 2-Methyl-4-amino-5-hydroxymethylpyrimidine diphosphate + ADP | cell | 2.7.4.7 | - | -
r_0092: 3,4-Dihydroxy-2-butanone-4-phosphate synthase | D-Ribulose 5-phosphate ⇌ 3,4-dihydroxy-2-butanone 4-phosphate + Formate | cell | - | - | -
r_1265: riboflavin synthase | 4-(1-D-Ribitylamino)-5-aminouracil + 3,4-dihydroxy-2-butanone 4-phosphate ⇌ 6,7-Dimethyl-8-(1-D-ribityl)lumazine + Phosphate | cell | 2.5.1.9 | - | -
r_1266: riboflavin synthase | 2 6,7-Dimethyl-8-(1-D-ribityl)lumazine ⇌ 4-(1-D-Ribitylamino)-5-aminouracil + Riboflavin | cell | 2.5.1.9 | - | -
r_2521: pyrimidine phosphatase | 5-Amino-6-(5'-phosphoribitylamino)uracil ⇌ 4-(1-D-Ribitylamino)-5-aminouracil + Phosphate | cell | - | - | -
r_1264: riboflavin kinase | ATP + Riboflavin ⇌ ADP + FMN | cell | 2.7.1.26 | - | -
r_0611: FMN adenylyltransferase | ATP + FMN ⇌ FAD + Diphosphate | cell | 2.7.7.2 | - | -
r_0744: GTP cyclohydrolase I | GTP ⇌ 2-Amino-4-hydroxy-6-(erythro-1,2,3-trihydroxypropyl)dihydropteridine triphosphate + Formate | cell | 3.5.4.16 | - | -
r_0510: Dihydroneopterin triphosphate pyrophosphatase | 2-Amino-4-hydroxy-6-(erythro-1,2,3-trihydroxypropyl)dihydropteridine triphosphate ⇌ Dihydroneopterin monophosphate + Diphosphate | cell | - | - | -
r_2310: Dihydroneopterin monophosphate dephosphorylase | Dihydroneopterin monophosphate ⇌ Dihydroneopterin + Phosphate | cell | - | - | -
r_0507: dihydroneopterin aldolase reversible | Dihydroneopterin ⇌ 6-hydroxymethyl dihydropterin + Glycolaldehyde | cell | 4.1.2.25 | - | -
r_0216: 6-hydroxymethyl-dihydropterin pyrophosphokinase | 6-hydroxymethyl dihydropterin + ATP ⇌ 6-hydroxymethyl-dihydropterin pyrophosphate + AMP | cell | 2.7.6.3 | - | -
r_0731: Glycolaldehyde dehydrogenase | Glycolaldehyde + NAD+ ⇌ Glycolate + NADH | cell | 1.2.1.21 | - | -
r_0745: GTP cyclohydrolase II (25drapp) | GTP ⇌ 2,5-Diamino-6-(ribosylamino)-4-(3H)-pyrimidinone 5'-phosphate + Formate + Diphosphate | cell | - | - | -
r_0498: diaminohydroxyphosphoribosylaminopryrimidine deaminase (25drapp) | 2,5-Diamino-6-(ribosylamino)-4-(3H)-pyrimidinone 5'-phosphate ⇌ 5-Amino-6-(5'-phosphoribosylamino)uracil + Ammonium | cell | 3.5.4.26 | - | -
r_0212: 5-amino-6-(5-phosphoribosylamino)uracil reductase | 5-Amino-6-(5'-phosphoribosylamino)uracil + NADPH ⇌ 5-Amino-6-(5'-phosphoribitylamino)uracil + NADP+ | cell | 1.1.1.193 | - | -
r_1206: phosphoribosylaminoimidazole carboxylase | 5-amino-1-(5-phospho-D-ribosyl)imidazole + ATP + Bicarbonate ⇌ 5-phosphoribosyl-5-carboxyaminoimidazole + ADP + Phosphate | cell | - | - | -
r_1207: phosphoribosylaminoimidazole carboxylase (mutase rxn) | 5-phosphoribosyl-5-carboxyaminoimidazole ⇌ 5-amino-1-(5-phospho-D-ribosyl)imidazole-4-carboxylate | cell | - | - | -
r_1210: phosphoribosylaminoimidazolesuccinocarboxamide synthase | 5-amino-1-(5-phospho-D-ribosyl)imidazole-4-carboxylate + L-Aspartate + ATP ⇌ (S)-2-[5-Amino-1-(5-phospho-D-ribosyl)imidazole-4-carboxamido]succinate + ADP + Phosphate | cell | 6.3.2.6 | - | -
r_0683: glutamine synthetase | ATP + L-Glutamate + Ammonium ⇌ ADP + L-Glutamine + Phosphate | cell | 6.3.1.2 | - | -
r_0684: glutamine-fructose-6-phosphate transaminase | D-Fructose 6-phosphate + L-Glutamine ⇌ D-Glucosamine 6-phosphate + L-Glutamate | cell | 2.6.1.16 | - | -
r_1150: phosphoglucosamine mutase | D-Glucosamine 6-phosphate ⇌ D-Glucosamine 1-phosphate | cell | 5.4.2.10 | - | -
r_0687: Glutamyl-tRNA synthetase | ATP + L-Glutamate + tRNA (Glu) ⇌ AMP + L-Glutamyl-tRNA(Glu) + Diphosphate | cell | 6.1.1.17 | - | -
r_0686: glutamyl-tRNA reductase | L-Glutamyl-tRNA(Glu) + NADPH ⇌ L-Glutamate 1-semialdehyde + NADP+ + tRNA (Glu) | cell | - | - | -
r_0678: glutamate-1-semialdehyde aminotransferase | L-Glutamate 1-semialdehyde ⇌ 5-Amino-4-oxopentanoate | cell | 5.4.3.8 | - | -
r_1223: porphobilinogen synthase | 2 5-Amino-4-oxopentanoate ⇌ Porphobilinogen | cell | 4.2.1.24 | - | -
r_0777: hydroxymethylbilane synthase | 4 Porphobilinogen ⇌ Hydroxymethylbilane + 4 Ammonium | cell | 4.3.1.8 | - | -
r_1423: uroporphyrinogen-III synthase | Hydroxymethylbilane ⇌ Uroporphyrinogen III | cell | 4.2.1.75 | - | -
r_1421: uroporphyrinogen decarboxylase (uroporphyrinogen III) | Uroporphyrinogen III ⇌ 4 CO2 + Coproporphyrinogen III | cell | 4.1.1.37 | - | -
r_0436: coproporphyrinogen oxidase (O2 required) | Coproporphyrinogen III + O2 ⇌ 2 CO2 + Protoporphyrinogen IX | cell | 1.3.3.3 | - | -
r_1230: protoporphyrinogen oxidase (aerobic) | 1.5 O2 + Protoporphyrinogen IX ⇌ Protoporphyrin | cell | 1.3.3.4 | - | -
r_0602: Ferrochelatase | Fe2+ + Protoporphyrin ⇌ Protoheme | cell | 4.99.1.1 | - | -
r_0741: GMP synthase | ATP + L-Glutamine + Xanthosine 5'-phosphate ⇌ AMP + L-Glutamate + GMP + Diphosphate | cell | 6.3.5.2 | - | -
r_0754: guanylate kinase (GMP:ATP) | ATP + GMP ⇌ ADP + GDP | cell | 2.7.4.8 | - | -
r_0304: adenylsuccinate lyase | N6-(1,2-Dicarboxyethyl)-AMP ⇌ AMP + Fumarate | cell | 4.3.2.2 | - | -
r_0632: fumarase | Fumarate ⇌ L-Malate | cell | 4.2.1.2 | - | -
r_0925: malate dehydrogenase | L-Malate + NAD+ ⇌ NADH + Oxaloacetate | cell | 1.1.1.37 | - | -
r_0928: malate oxidase | Hydrogen peroxide + Oxaloacetate ⇌ L-Malate + O2 | cell | 1.1.3.3 | - | -
r_1141: phosphoenolpyruvate carboxylase | CO2 + Phosphoenolpyruvate ⇌ Oxaloacetate + Phosphate | cell | 4.1.1.31 | - | -
r_1057: O-succinylhomoserine lyase (L-cysteine) | L-Cysteine + O-Succinyl-L-homoserine ⇌ L-Cystathionine + Succinate | cell | 4.2.99.9 | - | -
r_1315: succinyl-CoA synthetase (ADP-forming) | ATP + CoA + Succinate ⇌ ADP + Phosphate + Succinyl-CoA | cell | 6.2.1.5 | - | -
r_0771: homoserine O-succinyltransferase | L-Homoserine + Succinyl-CoA ⇌ CoA + O-Succinyl-L-homoserine | cell | 2.3.1.46 | - | -
r_1338: tetrahydrodipicolinate succinylase | Succinyl-CoA + 2,3,4,5-Tetrahydrodipicolinate ⇌ CoA + N-Succinyl-2-L-amino-6-oxoheptanedioate | cell | 2.3.1.117 | - | -
r_1316: succinyl-diaminopimelate desuccinylase | N-Succinyl-LL-2,6-diaminoheptanedioate ⇌ LL-2,6-Diaminoheptanedioate + Succinate | cell | 3.5.1.18 | - | -
r_0500: diaminopimelate epimerase | LL-2,6-Diaminoheptanedioate ⇌ meso-2,6-Diaminoheptanedioate | cell | 5.1.1.7 | - | -
r_0499: diaminopimelate decarboxylase | meso-2,6-Diaminoheptanedioate ⇌ CO2 + L-Lysine | cell | 4.1.1.20 | - | -
r_1348: Threonine aldolase | L-Threonine ⇌ Acetaldehyde + Glycine | cell | 4.1.2.5 | - | -
r_0800: ISC [4Fe-4S] Reduction | FADH2 + IscU with two bound [2Fe-2S] clusters ⇌ FAD + IscU with bound [4Fe-4S] cluster | cell | - | - | -
r_0801: ISC [4Fe-4S] Transfer | IscU with bound [4Fe-4S] cluster ⇌ [4Fe-4S] iron-sulfur cluster + IscU scaffold protein | cell | - | - | -
r_0799: ISC [2Fe-2S] Transfer | IscU with bound [2Fe-2S] cluster ⇌ [2Fe-2S] iron-sulfur cluster + IscU scaffold protein | cell | - | - | -
r_0951: methionine adenosyltransferase | ATP + L-Methionine ⇌ S-Adenosyl-L-methionine + Phosphate + Diphosphate | cell | 2.5.1.6 | - | -
r_1245: Pyridoxine 5'-phosphate synthase | 1-deoxy-D-xylulose 5-phosphate + NAD+ + O-Phospho-4-hydroxy-L-threonine ⇌ CO2 + NADH + Pyridoxine 5'-phosphate + Phosphate | cell | - | - | -
r_2519: pyridoxine 5'-phosphate oxidase (anaerboic | NAD+ + Pyridoxine 5'-phosphate ⇌ NADH + Pyridoxal 5'-phosphate | cell | - | - | -
r_0764: histidinol-phosphatase | L-Histidinol phosphate ⇌ L-Histidinol + Phosphate | cell | 3.1.3.15 | - | -
r_0763: histidinol dehydrogenase | L-Histidinol + 2 NAD+ ⇌ L-Histidine + 2 NADH | cell | 1.1.1.23 | - | -
r_1134: phospho-L-serine phosphatase (periplasmic) | O-Phospho-L-serine ⇌ Phosphate + L-Serine | cell | - | - | -
r_1153: phosphoglycerate mutase | 3-Phospho-D-glycerate ⇌ D-Glycerate 2-phosphate | cell | 5.4.2.1 | - | -
r_1356: transaldolase | D-Erythrose 4-phosphate + D-Fructose 6-phosphate ⇌ Glyceraldehyde 3-phosphate + Sedoheptulose 7-phosphate | cell | 2.2.1.2 | - | -
r_1357: transketolase | Glyceraldehyde 3-phosphate + Sedoheptulose 7-phosphate ⇌ alpha-D-Ribose 5-phosphate + D-Xylulose 5-phosphate | cell | 2.2.1.1 | - | -
r_1202: phosphopentomutase | alpha-D-Ribose 5-phosphate ⇌ alpha-D-Ribose 1-phosphate | cell | 5.4.2.7 | - | -
r_1215: phosphoribosylpyrophosphate synthetase | ATP + alpha-D-Ribose 5-phosphate ⇌ AMP + 5-Phospho-alpha-D-ribose 1-diphosphate | cell | 2.7.6.1 | - | -
r_0374: ATP phosphoribosyltransferase | ATP + 5-Phospho-alpha-D-ribose 1-diphosphate ⇌ Diphosphate + 1-(5-Phosphoribosyl)-ATP | cell | 2.4.2.17 | - | -
r_1205: phosphoribosyl-ATP pyrophosphatase | 1-(5-Phosphoribosyl)-ATP ⇌ Diphosphate + 1-(5-Phosphoribosyl)-AMP | cell | 3.6.1.31 | - | -
r_1204: phosphoribosyl-AMP cyclohydrolase | 1-(5-Phosphoribosyl)-AMP ⇌ 1-(5-Phosphoribosyl)-5-[(5-phosphoribosylamino)methylideneamino]imidazole-4-carboxamide | cell | 3.5.4.19 | - | -
r_0008: 1-(5-phosphoribosyl)-5-[(5-phosphoribosylamino)methylideneamino)imidazole-4-carboxamide isomerase | 1-(5-Phosphoribosyl)-5-[(5-phosphoribosylamino)methylideneamino]imidazole-4-carboxamide ⇌ 5-[(5-phospho-1-deoxyribulos-1-ylamino)methylideneamino]-1-(5-phosphoribosyl)imidazole-4-carboxamide | cell | 5.3.1.16 | - | -
r_1021: nicotinate-nucleotide diphosphorylase (carboxylating) | 5-Phospho-alpha-D-ribose 1-diphosphate + Quinolinate ⇌ CO2 + Nicotinate D-ribonucleotide + Diphosphate | cell | 2.4.2.19 | - | -
r_1019: nicotinate-nucleotide adenylyltransferase | ATP + Nicotinate D-ribonucleotide ⇌ Deamino-NAD+ + Diphosphate | cell | 2.7.7.18 | - | -
r_1008: NAD synthase (nh3) | ATP + Deamino-NAD+ + Ammonium ⇌ AMP + NAD+ + Diphosphate | cell | 6.3.1.5 | - | -
r_1067: orotate phosphoribosyltransferase | Orotate + 5-Phospho-alpha-D-ribose 1-diphosphate ⇌ Orotidine 5'-phosphate + Diphosphate | cell | 2.4.2.10 | - | -
r_1284: ribose-5-phosphate isomerase | D-Ribulose 5-phosphate ⇌ alpha-D-Ribose 5-phosphate | cell | 5.3.1.6 | - | -
r_1285: ribulose 5-phosphate 3-epimerase | D-Xylulose 5-phosphate ⇌ D-Ribulose 5-phosphate | cell | 5.1.3.1 | - | -
r_0355: arabinose-5-phosphate isomerase | D-Ribulose 5-phosphate ⇌ D-Arabinose 5-phosphate | cell | 5.3.1.13 | - | -
r_1358: transketolase | D-Fructose 6-phosphate + Glyceraldehyde 3-phosphate ⇌ D-Erythrose 4-phosphate + D-Xylulose 5-phosphate | cell | 2.2.1.1 | - | -
r_0574: Erythrose 4-phosphate dehydrogenase | D-Erythrose 4-phosphate + NAD+ ⇌ 4-Phospho-D-erythronate + NADH | cell | - | - | -
r_0573: Erythronate 4-phosphate (4per) dehydrogenase | 4-Phospho-D-erythronate + NAD+ ⇌ NADH + 2-Oxo-3-hydroxy-4-phosphobutanoate | cell | - | - | -
r_1363: triose-phosphate isomerase | Glyceraldehyde 3-phosphate ⇌ Dihydroxyacetone phosphate | cell | 5.3.1.1 | - | -
r_0712: glycerol-3-phosphate dehydrogenase (NADP) | Dihydroxyacetone phosphate + NADPH ⇌ Glycerol 3-phosphate + NADP+ | cell | 1.1.1.94 | - | -
r_1259: quinolinate synthase | Dihydroxyacetone phosphate + Iminoaspartate ⇌ Phosphate + Quinolinate | cell | - | - | -
r_0038: 2-aceto-2-hydroxybutanoate synthase | 2-Oxobutanoate + Pyruvate ⇌ (S)-2-Aceto-2-hydroxybutanoate + CO2 | cell | - | - | -
r_0812: ketol-acid reductoisomerase (2-Acetolactate) | (S)-2-Aceto-2-hydroxybutanoate + NADPH ⇌ (R)-2,3-Dihydroxy-3-methylpentanoate + NADP+ | cell | 1.1.1.86 | - | -
r_0518: Dihydroxy-acid dehydratase (2,3-dihydroxy-3-methylpentanoate) | (R)-2,3-Dihydroxy-3-methylpentanoate ⇌ (S)-3-Methyl-2-oxopentanoate | cell | - | - | -
r_0227: acetolactate synthase | 2 Pyruvate ⇌ (S)-2-Acetolactate + CO2 | cell | 4.1.3.18 | - | -
r_0811: ketol-acid reductoisomerase (2,3-dihydroxy-3-methylbutanoate) | (S)-2-Acetolactate + NADPH ⇌ (R)-2,3-Dihydroxy-3-methylbutanoate + NADP+ | cell | 1.1.1.86 | - | -
r_0517: dihydroxy-acid dehydratase (2,3-dihydroxy-3-methylbutanoate) | (R)-2,3-Dihydroxy-3-methylbutanoate ⇌ 3-Methyl-2-oxobutanoate | cell | 4.2.1.9 | - | -
r_0424: Chorismate pyruvate lyase | chorismate ⇌ 4-Hydroxybenzoate + Pyruvate | cell | - | - | -
r_0503: dihydrodipicolinate synthase | L-Aspartate 4-semialdehyde + Pyruvate ⇌ 2,3-Dihydrodipicolinate | cell | 4.2.1.52 | - | -
r_0502: dihydrodipicolinate reductase (NADPH) | 2,3-Dihydrodipicolinate + NADPH ⇌ NADP+ + 2,3,4,5-Tetrahydrodipicolinate | cell | 1.3.1.26 | - | -
r_1368: Tryptophanase (L-tryptophan) | Indole + Ammonium + Pyruvate ⇌ L-Tryptophan | cell | 4.1.99.1 | - | -
r_1622: D-glucose transport via PEP:Pyr PTS (periplasm) | Phosphoenolpyruvate + D-Glucose ⇌ D-Glucose 6-phosphate + Pyruvate | cell | - | - | -
r_0660: glucose 6-phosphate dehydrogenase | D-Glucose 6-phosphate + NADP+ ⇌ 6-phospho-D-glucono-1,5-lactone + NADPH | cell | 1.1.1.49 | - | -
r_0218: 6-phosphogluconolactonase | 6-phospho-D-glucono-1,5-lactone ⇌ 6-Phospho-D-gluconate | cell | 3.1.1.31 | - | -
r_0217: 6-phosphogluconate dehydratase | 6-Phospho-D-gluconate ⇌ 2-Dehydro-3-deoxy-D-gluconate 6-phosphate | cell | 4.2.1.12 | - | -
r_0664: glucose-6-phosphate isomerase | D-Glucose 6-phosphate ⇌ D-Fructose 6-phosphate | cell | 5.3.1.9 | - | -
r_0761: hexokinase (D-fructose:ATP) | ATP + D-Fructose ⇌ ADP + D-Fructose 6-phosphate | cell | 2.7.1.1 | - | -
r_1714: Fructose transport via PEP:Pyr PTS (f6p generating) (periplasm) | Phosphoenolpyruvate + D-Fructose ⇌ D-Fructose 6-phosphate + Pyruvate | cell | - | - | -
r_0762: hexokinase (D-glucose:ATP) | ATP + D-Glucose ⇌ ADP + D-Glucose 6-phosphate | cell | 2.7.1.1 | - | -
r_0303: adenylosuccinate synthase | L-Aspartate + GTP + IMP ⇌ N6-(1,2-Dicarboxyethyl)-AMP + GDP + Phosphate | cell | 6.3.4.4 | - | -
r_0365: asparagine synthetase | L-Aspartate + ATP + Ammonium ⇌ AMP + L-Asparagine + Diphosphate | cell | 6.3.1.1 | - | -
r_0367: aspartate 1-decarboxylase | L-Aspartate ⇌ beta-Alanine + CO2 | cell | 4.1.1.11 | - | -
r_0369: aspartate kinase | L-Aspartate + ATP ⇌ 4-Phospho-L-aspartate + ADP | cell | 2.7.2.4 | - | -
r_0371: aspartate-semialdehyde dehydrogenase | 4-Phospho-L-aspartate + NADPH ⇌ L-Aspartate 4-semialdehyde + NADP+ + Phosphate | cell | 1.2.1.11 | - | -
r_0769: homoserine dehydrogenase (NADPH) | L-Aspartate 4-semialdehyde + NADPH ⇌ L-Homoserine + NADP+ | cell | 1.1.1.3 | - | -
r_0770: homoserine kinase | ATP + L-Homoserine ⇌ ADP + O-Phospho-L-homoserine | cell | 2.7.1.39 | - | -
r_1349: threonine synthase | O-Phospho-L-homoserine ⇌ Phosphate + L-Threonine | cell | 4.2.3.1 | - | -
r_0847: L-threonine deaminase | L-Threonine ⇌ 2-Oxobutanoate + Ammonium | cell | 4.3.1.19 | - | -
r_0848: L-threonine dehydrogenase | NAD+ + L-Threonine ⇌ L-2-Amino-3-oxobutanoate + NADH | cell | 1.1.1.103 | - | -
r_0829: L-aspartate oxidase | L-Aspartate + O2 ⇌ Hydrogen peroxide + Iminoaspartate | cell | - | - | -
r_0957: methylenetetrahydrofolate dehydrogenase (NADP) | 5,10-Methylenetetrahydrofolate + NADP+ ⇌ 5,10-Methenyltetrahydrofolate + NADPH | cell | 1.5.1.5 | - | -
r_0786: IMP cyclohydrolase | 5-Formamido-1-(5-phospho-D-ribosyl)imidazole-4-carboxamide ⇌ IMP | cell | 3.5.4.10 | - | -
r_0787: IMP dehydrogenase | IMP + NAD+ ⇌ NADH + Xanthosine 5'-phosphate | cell | 1.1.1.205 | - | -
r_0423: chorismate mutase | chorismate ⇌ Prephenate | cell | 5.4.99.5 | - | -
r_1224: prephenate dehydratase | Prephenate ⇌ CO2 + Phenylpyruvate | cell | 4.2.1.51 | - | -
r_1225: prephenate dehydrogenase | NAD+ + Prephenate ⇌ 3-(4-Hydroxyphenyl)pyruvate + CO2 + NADH | cell | 1.3.1.12 | - | -
r_1581: cytochrome oxidase bd (menaquinol-8: 2 protons) (periplasm) | Menaquinol 8 + 0.5 O2 ⇌ Menaquinone 8 | cell | - | - | -
r_0445: cyclic pyranopterin monophosphate synthase | GTP ⇌ cyclic pyranopterin monophosphate + Diphosphate | cell | - | - | -
r_0457: cytidylate kinase (CMP) | ATP + CMP ⇌ ADP + CDP | cell | 2.7.4.14 | - | -
r_0576: FAD reductase | FAD + NADH ⇌ FADH2 + NAD+ | cell | - | - | -
r_0755: HCO3 equilibration reaction | CO2 ⇌ Bicarbonate | cell | 4.2.1.1 | - | -
r_1006: NAD kinase | ATP + NAD+ ⇌ ADP + NADP+ | cell | 2.7.1.23 | - | -
r_1045: nucleoside-diphosphate kinase (ATP:GDP) | ATP + GDP ⇌ ADP + GTP | cell | 2.7.4.6 | - | -
r_1046: nucleoside-diphosphate kinase (ATP:UDP) | ATP + UDP ⇌ ADP + UTP | cell | 2.7.4.6 | - | -
r_1047: nucleoside-triphosphatase (ATP) | ATP ⇌ ADP + Phosphate | cell | 3.6.1.15 | - | -
r_1222: polyphosphate kinase | ADP + Diphosphate ⇌ ATP + Phosphate | cell | 2.7.4.1 | - | -
r_1329: Sulfate adenyltransferase | ATP + GTP + Sulfate ⇌ Adenosine 5'-phosphosulfate + GDP + Phosphate + Diphosphate | cell | - | - | -
r_0305: adenylyl-sulfate kinase | Adenosine 5'-phosphosulfate + ATP ⇌ ADP + 3'-Phosphoadenylyl sulfate | cell | 2.7.1.25 | - | -
r_1139: phosphoadenylyl-sulfate reductase (thioredoxin) | 3'-Phosphoadenylyl sulfate + Reduced thioredoxin ⇌ Adenosine 3',5'-bisphosphate + Sulfite + Oxidized thioredoxin | cell | 1.8.4.8 | - | -
r_0085: 3',5'-bisphosphate nucleotidase | Adenosine 3',5'-bisphosphate ⇌ AMP + Phosphate | cell | 3.1.3.7 | - | -
r_1347: thioredoxin reductase (NADPH) | NADPH + Oxidized thioredoxin ⇌ NADP+ + Reduced thioredoxin | cell | 1.8.1.9 | - | -
r_1330: sulfite reductase (NADPH2) | 3 NADPH + Sulfite ⇌ Hydrogen sulfide + 3 NADP+ | cell | 1.8.2.2 | - | -
r_1432: xylose isomerase | D-Glucose ⇌ D-Fructose | cell | 5.3.1.5 | - | -
r_1521: ATP synthase (four protons for one ATP) (periplasm) | ADP + Phosphate ⇌ ATP | cell | 3.6.3.14 | - | -
r_1582: cytochrome oxidase bd (ubiquinol-8: 2 protons) (periplasm) | 0.5 O2 + Ubiquinol-8 ⇌ Ubiquinone-8 | cell | - | - | -
r_1962: NAD(P) transhydrogenase (periplasm) | NADH + NADP+ ⇌ NAD+ + NADPH | cell | 1.6.1.1 | - | -